phosphatidyl-N-methylethanolamine (Homo sapiens): relations recorded in Recon X
The pairs below are inferred automatically from reactions and complexes. Any citations are for those, not for the pair itself.

phosphatidyl-N-methylethanolamine is used to produce S-adenosyl-L-homocysteine [PMID 12431977]; phosphatidyl-N,N-dimethylethanolamine [PMID 12431977].
phosphatidyl-N-methylethanolamine reacts with S-adenosyl-L-methionine [PMID 12431977].